# lauroyl-Kdo2-lipid IVA myristoyltransferase
KEGG ortholog K02560
Symbol: lpxM, msbB
EC: 2.3.1.243

Reactions catalysed
- Tetradecanoyl-[acp] + Lauroyl-KDO2-lipid IV(A) <=> KDO2-lipid A + Acyl-carrier protein (R05075)
- Tetradecanoyl-[acp] + (9Z)-Hexadec-9-enoyl-KDO2-lipid IV(A) <=> Palmitoleoyl-myristoyl-KDO2-lipid A + Acyl-carrier protein (R12197)

Pathways
- Lipopolysaccharide biosynthesis (map00540)
- Metabolic pathways (map01100)

Modules
- KDO2-lipid A biosynthesis, Raetz pathway, LpxL-LpxM type (M00060)

Functional classification
- KEGG Orthology (KO) > Brite Hierarchies > Protein families: metabolism > Lipopolysaccharide biosynthesis proteins
- Enzymes > 2. Transferases > 2.3  Acyltransferases > 2.3.1  Transferring groups other than aminoacyl groups > 2.3.1.243  acyl-Kdo2-lipid IVA acyltransferase
- Lipopolysaccharide biosynthesis proteins > Lipid A

Genes in model organisms
- Escherichia coli K-12 MG1655: lpxM

Cross-references
- COG: COG1560

References
- Clementz T et al. Function of the Escherichia coli msbB gene, a multicopy suppressor of htrB knockouts, in the acylation of lipid A. Acylation by MsbB follows laurate incorporation by HtrB. J Biol Chem 272:10353-60 (1997) PMID:9099672
